DNA-with-Uracils (cpd26913) in ModelSEED biochemistry

formula C9H10N2O11P2R2, charge -2

Synonyms: 2'-deoxyuridine in DNA; Uracil-In-Single-Stranded-DNAs; a DNA with uracil; a uracil in DNA; a uracil in single-stranded DNA

MetaCyc DNA-with-Uracils, Uracil-In-Single-Stranded-DNAs

Formed in:
- H2O + H+ + DNA-Cytosines <=> NH3 + DNA-with-Uracils (rxn45162, EC 3.5.4.38)
Consumed in:
- DNA-with-Uracils <=> Uracil + AP-Site-Created (rxn26015, EC 3.2.2.27)
- H2O + DNA-with-Uracils <=> Uracil + DNA-containing-a-Apyrimidinic-Sites (rxn44916, EC 3.2.2.27)
- H2O + DNA-with-Uracils <=> Uracil + DNA-containing-abasic-Sites (rxn60686)